Organism: Homo sapiens
Type: enzyme
EC: 3.1.2.-, 3.1.2.2
Location: Cytoplasm
General function: Involved in thiolester hydrolase activity
Specific function: Acyl-CoA thioesterases are a group of enzymes that catalyze the hydrolysis of acyl-CoAs to the free fatty acid and coenzyme A (CoASH), providing the potential to regulate intracellular levels of acyl-CoAs, free fatty acids and CoASH. Active towards fatty acyl-CoA with chain-lengths of C12-C16 (By similarity).
Domains: BAAT_C (PF08840), Bile_Hydr_Trans (PF04775)

Reactions
reaction R01274 (experimental data)
reaction R08174 (experimental data)
reaction R08175 (experimental data)
reaction R08176 (experimental data)
reaction R08177 (experimental data)
reaction R08178 (experimental data)
reaction R08179 (experimental data)
reaction R08180 (experimental data)
reaction R08181 (experimental data)
reaction R08182 (experimental data)
reaction R08183 (experimental data)
Propionyl-CoA+Water = Long-chain fatty acid + Coenzyme A (experimental data; R09450)

Associated metabolites
Palmityl-CoA; Heptadecanoyl CoA; Stearoyl-CoA; Eicosanoyl-CoA; Acetyl-CoA; Propionyl-CoA; Butyryl-CoA; Pentanoyl-CoA; Heptanoyl-CoA; Octanoyl-CoA; Nonanoyl-CoA; Decanoyl-CoA (n-C10:0CoA); Undecanoyl-CoA; Lauroyl-CoA; Tetracosanoyl-CoA; Crotonoyl-CoA; Glutaconyl-CoA; trans-2-Hexenoyl-CoA; (2E)-Octenoyl-CoA; (2E)-Decenoyl-CoA; (2E)-Tetradecenoyl-CoA; 3Z-dodecenoyl-CoA; (2E)-Dodecenoyl-CoA; Isobutyryl-CoA; 2-Methylhexanoyl-CoA; Isovaleryl-CoA; Pristanoyl-CoA; 2-Methylbutyryl-CoA; Acrylyl-CoA; (2E)-Hexadecenoyl-CoA; trans-Octadec-2-enoyl-CoA; Hexanoyl-CoA; Water; Coenzyme A; Palmitic acid; Stearic acid; Arachidic acid; Oleoyl-CoA; Oleic acid; Linoleoyl-CoA; Linoleic acid; Alpha-Linolenoyl-CoA; alpha-Linolenic acid; (5Z,8Z,11Z,14Z,17Z)-Icosapentaenoyl-CoA; Eicosapentaenoic acid; Cervonyl coenzyme A; Docosahexaenoic acid; Gamma-linolenoyl-CoA; gamma-Linolenic acid; Dihomo-gamma-linolenic acid; Arachidonyl-CoA; Arachidonic acid

Pathways
Biosynthesis of unsaturated fatty acids (map01040); Fatty acid elongation (map00062)

Gene Ontology
Biological process: long-chain fatty acid metabolic process; acyl-CoA metabolic process; very long-chain fatty acid metabolic process
Cellular component: cytosol; mitochondrion
Function: acyl-coa thioesterase activity; catalytic activity; hydrolase activity; thiolester hydrolase activity; hydrolase activity, acting on ester bonds; palmitoyl-coa hydrolase activity; coa hydrolase activity
Molecular function: carboxylesterase activity; acyl-CoA hydrolase activity; palmitoyl-CoA hydrolase activity
Process: acyl-coa metabolic process; coenzyme metabolic process; cofactor metabolic process; lipid metabolic process; cellular metabolic process; primary metabolic process; metabolic process

References
PMID 15489334, PMID 16940157

Protein: Acyl-coenzyme A thioesterase 1 (gene ACOT1, UniProt Q86TX2, HMDBP11000, locus 14q24.3); also called Acyl-CoA thioesterase 1, CTE-I, CTE-Ib, Inducible cytosolic acyl-coenzyme A thioester hydrolase, Long chain acyl-CoA hydrolase, Long chain acyl-CoA thioester hydrolase